Enzyme: IRE1
Species: Saccharomyces cerevisiae
Database: iPTMnet
Note: the organism is that of the substrates

Substrates (phosphorylation sites) (1):
- IRE1 (bifunctional endoribonuclease/protein kinase IRE1): S840 (PhosphoGRID); S841 (PhosphoGRID); S840 (UniProt); S841 (UniProt); PMID 16990850, 21317875, 8670804
